MNXR117386: RXN-12161.c

Reaction: 4-aminobenzoyl-CoA + ADP + phosphate = ATP + 4-aminobenzoate + CoA
Mass and charge balanced.
Compounds:
- 4-aminobenzoyl-CoA (MNXM12579; chebi:188497), C28H37N8O17P3S, charge -4, SMILES CC(C)(COP(=O)([O-])OP(=O)([O-])OC[C@H]1O[C@@H](N2C=NC3=C2N=CN=C3N)[C@H](O)[C@@H]1OP(=O)([O-])[O-])[C@@H](O)C(=O)NCCC(=O)NCCSC(=O)C1=CC=C(N)C=C1
- ADP (MNXM40333; chebi:456216), C10H12N5O10P2, charge -3, SMILES NC1=NC=NC2=C1N=CN2[C@@H]1O[C@H](COP(=O)([O-])OP(=O)([O-])[O-])[C@@H](O)[C@H]1O
- phosphate (MNXM9; chebi:43474), HO4P, charge -2, SMILES [H]OP(=O)([O-])[O-]
- ATP (MNXM3; chebi:30616), C10H12N5O13P3, charge -4, SMILES NC1=NC=NC2=C1N=CN2[C@@H]1O[C@H](COP(=O)([O-])OP(=O)([O-])OP(=O)([O-])[O-])[C@@H](O)[C@H]1O
- 4-aminobenzoate (MNXM421; chebi:17836), C7H6NO2, charge -1, SMILES NC1=CC=C(C(=O)[O-])C=C1
- CoA (MNXM727276; chebi:57287), C21H32N7O16P3S, charge -4, SMILES CC(C)(COP(=O)([O-])OP(=O)([O-])OC[C@H]1O[C@@H](N2C=NC3=C2N=CN=C3N)[C@H](O)[C@@H]1OP(=O)([O-])[O-])[C@@H](O)C(=O)NCCC(=O)NCCS
EC numbers: 6.2.1

The same reaction in each source database:
- MetaCyc RXN-12161: 4-aminobenzoate + ATP + coenzyme A => 4-aminobenzoyl-CoA + ADP + phosphate
- ModelSEED rxn22484 (RXN-12161.c): ATP + CoA + ABEE = ADP + Phosphate + PABA -CoA
